Compound: alpha-Terpinyl acetate
KEGG compound C12300
Also called: p-Menth-1-en-8-yl acetate

Properties
* Formula: C12H20O2
* Exact mass: 196.1463
* Mol weight: 196.29

Classification
* Lipids > PR  Prenol lipids > PR01 Isoprenoids > PR0102 C10 isoprenoids (monoterpenes) > PR010209 Menthane monoterpenoids
* Phytochemical compounds > Terpenoids > Monoterpenoids (C10) > Cyclic monoterpenes

Cross-references
* CAS: 80-26-2
* PubChem: 582691
* ChEBI: 32320
* LIPIDMAPS: LMPR0102090045
* KNApSAcK: C00035043
* NIKKAJI: J1.301C
